1,6-anhydro-N-acetylmuramate degradation in Shigella boydii serotype 4 (strain Sb227)

Class: Amino-sugar metabolism

Member: Anhydro-N-acetylmuramic acid kinase, gene anmK (SBO_1494), UniProt Q320Z7, EC 2.7.1.170
  1,6-anhydro-N-acetyl-beta-muramate + ATP + H2O = N-acetyl-D-muramate 6-phosphate + ADP + H(+) [RHEA:24952]
  Function: Catalyzes the specific phosphorylation of 1,6-anhydro-N-acetylmuramic acid (anhMurNAc) with the simultaneous cleavage of the 1,6-anhydro ring, generating MurNAc-6-P. Is required for the utilization of anhMurNAc either imported from the medium or derived from its own cell wall murein, and thus plays a role in cell wall recycling.
  Evidence for the pathway: by sequence model
Member: N-acetylmuramic acid 6-phosphate etherase, gene murQ (SBO_2453), UniProt Q31Y51, EC 4.2.1.126
  N-acetyl-D-muramate 6-phosphate + H2O = N-acetyl-D-glucosamine 6-phosphate + (R)-lactate [RHEA:26410]
  Evidence for the pathway: by sequence model
